# Pivmecillinam
KEGG drug group DG00523

## Class
* Antibacterial
* DG01710  beta-Lactam antibiotic
* DG01713  Penicillin skeleton group
* DG01480  Penicillin
* DG01780  Extended spectrum penicillin

## Members
* D02889  Pivmecillinam (INN)
* D01499  Pivmecillinam hydrochloride (JP19)  <US>

## Comment
* ATC code: J01CA08
